Organism: Methylorubrum extorquens (strain PA1) (Methylobacterium extorquens)

Member: D-alanine--D-alanine ligase, gene ddl (Mext_2946), UniProt A9VWV8, EC 6.3.2.4
  2 D-alanine + ATP = D-alanyl-D-alanine + ADP + phosphate + H(+) [RHEA:11224]
  Cofactors: Mg(2+), Mn(2+)
  Location: Cytoplasm
  Function: Cell wall formation.
  Evidence for the pathway: by sequence model
Member: UDP-N-acetylglucosamine 1-carboxyvinyltransferase, gene murA (Mext_1987), UniProt A9W480, EC 2.5.1.7
  phosphoenolpyruvate + UDP-N-acetyl-alpha-D-glucosamine = UDP-N-acetyl-3-O-(1-carboxyvinyl)-alpha-D-glucosamine + phosphate [RHEA:18681]
  Location: Cytoplasm
  Function: Cell wall formation. Adds enolpyruvyl to UDP-N-acetylglucosamine.
  Evidence for the pathway: by sequence model
Member: UDP-N-acetylenolpyruvoylglucosamine reductase, gene murB (Mext_2945), UniProt A9VWV7, EC 1.3.1.98
  UDP-N-acetyl-alpha-D-muramate + NADP(+) = UDP-N-acetyl-3-O-(1-carboxyvinyl)-alpha-D-glucosamine + NADPH + H(+) [RHEA:12248]
  Cofactors: FAD
  Location: Cytoplasm
  Function: Cell wall formation.
  Evidence for the pathway: by sequence model
Member: UDP-N-acetylmuramate--L-alanine ligase, gene murC (Mext_2942), UniProt A9VWV4, EC 6.3.2.8
  UDP-N-acetyl-alpha-D-muramate + L-alanine + ATP = UDP-N-acetyl-alpha-D-muramoyl-L-alanine + ADP + phosphate + H(+) [RHEA:23372]
  Location: Cytoplasm
  Evidence for the pathway: by sequence model
Member: UDP-N-acetylglucosamine--N-acetylmuramyl-(pentapeptide) pyrophosphoryl-undecaprenol N-acetylglucosamine transferase, gene murG (Mext_2941), UniProt A9VWV3, EC 2.4.1.227
  di-trans,octa-cis-undecaprenyl diphospho-N-acetyl-alpha-D-muramoyl-L-alanyl-D-glutamyl-meso-2,6-diaminopimeloyl-D-alanyl-D-alanine + UDP-N-acetyl-alpha-D-glucosamine = di-trans,octa-cis-undecaprenyl diphospho-[N-acetyl-alpha-D-glucosaminyl-(1->4)]-N-acetyl-alpha-D-muramoyl-L-alanyl-D-glutamyl-meso-2,6-diaminopimeloyl-D-alanyl-D-alanine + UDP + H(+) [RHEA:31227]
  Location: Cell inner membrane; Peripheral membrane protein; Cytoplasmic side
  Evidence for the pathway: by sequence model

Pathway: peptidoglycan biosynthesis (cell wall biogenesis) in Methylorubrum extorquens (strain PA1) (Methylobacterium extorquens).
